Fe-coproporphyrin III (cpd32319) in ModelSEED biochemistry

formula C36H32FeN4O8, charge -4, mass 704.518; SMILES CC1=C(CCC(=O)[O-])C2=Cc3c(CCC(=O)[O-])c(C)c4[n]3[Fe-2]35[n]6c(c(C)c(CCC(=O)[O-])c6=CC6=[N+]3C(=C4)C(CCC(=O)[O-])=C6C)=CC1=[N+]25; InChIKey IIYVTMFULZBVQE-RGGAHWMASA-J

Synonyms: [3,3',3'',3'''-(3,8,13,17-tetramethylporphyrin-2,7,12,18-tetrayl--tetrayl-kappa(4)N(21),N(22),N(23),N(24))tetrapropanoato(6-)]ferrate(4-); coproheme III

MetaCyc CPD-17070; ChEBI 68438

Formed in:
- 2 S-Adenosyl-L-methionine + 2 Donor-H2 + 12,18-didecarboxysiroheme <=> 2 Acetate + 2 L-Methionine + 2 H+ + 2 5'-Deoxyadenosine + 2 Acceptor + Fe-coproporphyrin III (rxn41877)
- Coproporphyrin III + Fe+2 <=> 2 H+ + Fe-coproporphyrin III (rxn46036, EC 4.99.1.9)
- 2 S-Adenosyl-L-methionine + 2 H+ + 2 Donor-H2 + 12,18-didecarboxysiroheme <=> 2 Acetate + 2 L-Methionine + 2 5'-Deoxyadenosine + 2 Sulfur-Acceptors + Fe-coproporphyrin III (rxn50652)
Consumed in:
- H2O2 + H+ + Fe-coproporphyrin III => 2 H2O + CO2 + harderoheme III (rxn40878)
- 2 H2O2 + 2 H+ + Fe-coproporphyrin III => 4 H2O + 2 CO2 + Heme (rxn41718, EC 1.3.98.M4)
- 2 S-Adenosyl-L-methionine + Fe-coproporphyrin III => 2 CO2 + Heme + 2 L-Methionine + 2 5'-Deoxyadenosine (rxn44157, EC 1.3.98.M2)